Pentanes
Rattus norvegicus, Comparative Toxicogenomics Database, MeSH D010420

Pentanes results in increased activity of protein:
- Esr1 (PMID 12504345)
